Protein: TUFM (Tu translation elongation factor, mitochondrial)
Species: Bos taurus
Database: PhosphoSitePlus regulatory sites
Protein type: Mitochondrial; RNA-binding; Translation; Translation elongation
UniProt: P49410

Modified sites with a known effect (1):
- Y266 phosphorylation: LLPVESVySIPGRGT | function: molecular association, regulation | process: translation, inhibited | other binding: RNA (disrupted) | PMID 36379377
